# ybjX

Organism: Escherichia coli K-12 MG1655
Source: RegulonDB 14.5
Location: 918128-919120, reverse strand
Promoter sequences: the transcription start is the capital letter

Genes in order:
1. ybjX (b0877): DUF535 domain-containing protein YbjX

Transcription units:
- ybjX, from promoter ybjXp, start 17 from ybjX, sequence ttacgttagtaatcacactattgatgtttggttaagatacgcaatggtgaaatcgacgccAtgtataaccattgatttcat. Weak evidence, PMID 31326704, 32571968.
